Target: PLAAT5
Organism: Homo sapiens
Identifier: Q96KN8
Protein name: Phospholipase A and acyltransferase 5

Regulation collected from pathway and interaction resources:
AR (Androgen receptor) regulates transcription of PLAAT5 [HTRIdb; PMID 20610535]
Binding partners, no direction known: GGACT [HuRI, IntAct; PMID 25416956, 32296183]

Intercellular roles and location: intracellular